Pathway: (R)-pantothenate biosynthesis
Organism: Helicobacter hepaticus (strain ATCC 51449 / 3B1)

Class: Cofactor biosynthesis

Sub-pathway: (R)-pantoate from 3-methyl-2-oxobutanoate
Step 1 of 2: 3-methyl-2-oxobutanoate hydroxymethyltransferase, gene panB (HH_0507), UniProt Q7VIU7, EC 2.1.2.11
  (6R)-5,10-methylene-5,6,7,8-tetrahydrofolate + 3-methyl-2-oxobutanoate + H2O = 2-dehydropantoate + (6S)-5,6,7,8-tetrahydrofolate [RHEA:11824]
  Cofactors: Mg(2+)
  Location: Cytoplasm
  Function: Catalyzes the reversible reaction in which hydroxymethyl group from 5,10-methylenetetrahydrofolate is transferred onto alpha-ketoisovalerate to form ketopantoate.
  Evidence for the pathway: by sequence model

Sub-pathway: beta-alanine from L-aspartate
Step 1 of 1: Aspartate 1-decarboxylase, gene panD (HH_0331), UniProt Q7VJB2, EC 4.1.1.11
  L-aspartate + H(+) = beta-alanine + CO2 [RHEA:19497]
  Cofactors: pyruvate
  Location: Cytoplasm
  Function: Catalyzes the pyruvoyl-dependent decarboxylation of aspartate to produce beta-alanine.
  Evidence for the pathway: by sequence model

Sub-pathway: (R)-pantothenate from (R)-pantoate and beta-alanine
Step 1 of 1: Pantothenate synthetase, gene panC (HH_0035), UniProt Q7VK57, EC 6.3.2.1
  (R)-pantoate + beta-alanine + ATP = (R)-pantothenate + AMP + diphosphate + H(+) [RHEA:10912]
  Location: Cytoplasm
  Evidence for the pathway: by sequence model
